arachidonate biosynthesis II (bacteria)

Organisms with evidence: Aureispira marina
Source: MetaCyc

Reactions in order:
1. acetyl-CoA + 9 malonyl-CoA + 14 NADPH + 22 H+ => arachidonate + 9 CO2 + 10 coenzyme A + 8 H2O + 14 NADP+ (EC 2.3.1.-; RXN-16016)
   enzyme: arachidonate synthase, gene not recorded (protein polyunsaturated fatty acid synthase E subunit + polyunsaturated fatty acid synthase D subunit + polyunsaturated fatty acid synthase C subunit + polyunsaturated fatty acid synthase B subunit + polyunsaturated fatty acid synthase A subunit)
   enzyme: arachidonate synthase [Aureispira marina], encoded by PfaA, PfaB, PfaC, PfaD, PfaE

Genes (5): PfaA, PfaB, PfaC, PfaD, PfaE

Identifier: PWY-7583
Pathway class: Arachidonate Biosynthesis
Expected taxonomic range: Bacteria
